TNFA augments CXCL10/CXCR3 axis activity to induce Epithelial-Mesenchymal Transition in colon cancer cell
TNF-α augments CXCL10/CXCR3 axis activity to induce Epithelial-Mesenchymal Transition in colon cancer cell. Zhengcheng Wang, et al. Int J Biol Sci. 2021;17(11):2683-2702. PMC8326125, F8

Schematic of the signaling pathways involved in TNF-α augments CXCL10/CXCR3 axis to promote CC cell EMT, invasion and migration. TNF-α up-regulates CXCL10 level within CC through p38 MAPK, NF-κB and PI3K/Akt pathways. Besides, CXCL10 promotes migration and invasion of CXCR3-expressing autogenous CC cells; on the other hand, CXCL10/CXCR3 regulates EMT in CC cells via PI3K/Akt/GSK-3β/Snail pathway. All of these changes in cell biological activity can promote colon cancer metastasis.

Text mining of the figure suggests these Homo sapiens genes: CXCR3, CXCL10, RHOA
